Thiamine diphosphate biosynthesis in Streptococcus pyogenes serotype M12 (strain MGAS2096)

Class: Cofactor biosynthesis

Member: Probable tRNA sulfurtransferase, gene thiI (MGAS2096_Spy0696), UniProt Q1JCG0, EC 2.8.1.4
  [ThiI sulfur-carrier protein]-S-sulfanyl-L-cysteine + a uridine in tRNA + 2 reduced [2Fe-2S]-[ferredoxin] + ATP + H(+) = [ThiI sulfur-carrier protein]-L-cysteine + a 4-thiouridine in tRNA + 2 oxidized [2Fe-2S]-[ferredoxin] + AMP + diphosphate [RHEA:24176]
  [ThiS sulfur-carrier protein]-C-terminal Gly-Gly-AMP + S-sulfanyl-L-cysteinyl-[cysteine desulfurase] + AH2 = [ThiS sulfur-carrier protein]-C-terminal-Gly-aminoethanethioate + L-cysteinyl-[cysteine desulfurase] + A + AMP + 2 H(+) [RHEA:43340]
  Location: Cytoplasm
  Evidence for the pathway: by sequence model
